Metoclopramide
Panulirus interruptus, Comparative Toxicogenomics Database, MeSH D008787

Interactions in context:
- Metoclopramide binds to and results in decreased activity of DRD2 protein (PMID 20519576)
